Organism: Homo sapiens
Assembly: Heterooctamer

Components:
- KCNIP2 (A-type potassium channel modulatory protein KCNIP2, UniProt Q9NS61), 4 copies
- KCND2 (A-type voltage-gated potassium channel KCND2, UniProt Q9NZV8), 4 copies

Ligands: K+ (CHEBI:29103); Ca2+ (CHEBI:29108)
EMDB maps: EMD-1074
Evidence: physical interaction evidence used in manual assertion (ECO:0000353); intact:EBI-9822435
References: PMID 11747815

Complex: Kv4.2-KChIP2 channel complex
Complex Portal accession: CPX-3239
Also called: KCND2-KChIP2 channel complex

Member of the transient outward (A-type), rapidly inactivating voltage-gated potassium channels, also called the D member of the Shal-related voltage-gated potassium channels. A transmembrane channel specific for potassium and sensitive to voltage changes in the cell's membrane potential, composed of alpha and beta subunits. Alpha subunit (Kv4.2), is a potassium voltage-gated channel subfamily D member 2 protein. Beta subunit is an auxiliary, regulatory subunit, called Kv channel-interacting protein 2 (KChIP2) that modulates channel inactivation kinetics and rate of recovery from inactivation in a calcium-dependent manner. During action potentials, the channel plays a crucial role in returning the depolarized cell to a resting state (repolarisation phase). It contributes to the cardiac transient outward current I(TO) in the heart and the somatodendritic A-type current I(SA) in neurons.These currents operate at subthreshold membrane potentials to control the excitability of neurons and cardiac myocytes.

Properties: The Kv4.2-KChIP2 complex is composed of four (alpha) Kv4.2 and four (beta) KChIP2 subunits. The alpha subunit (encoded by the kcnd2 gene) has six membrane spans flanked by intracellular N- and C-terminal domains. The N-terminus of Kv4.2 interacts with the cytosolic KChIP2 subunits. The C-terminus of Kv4.2 is important for the channel gating. The four alpha subunits create a central, membrane spanning, ion conducting pathway. The KChIP2 domain has four EF-hand-like domains and binds calcium ions. Overall the complex is ~85 angstrom tall with two prominent domains. These domains are held apart by eight columns, four that are central and four at the channel periphery that are offset by 45 degrees and link the smaller and larger domains. MW ~406 kDa

Gene Ontology: A-type (transient outward) potassium channel activity (GO:0005250); calcium ion binding (GO:0005509); muscle contraction (GO:0006936); Kv4.2-KChIP2 channel complex (GO:0071193); regulation of heart contraction (GO:0008016); potassium ion binding (GO:0030955); membrane repolarization (GO:0086009); action potential (GO:0001508)